3-(4-hydroxyphenyl)-4,5-dihydro-5-isoxazoleacetic acid methyl ester
organism not stated, Comparative Toxicogenomics Database, MeSH C462499

3-(4-hydroxyphenyl)-4,5-dihydro-5-isoxazoleacetic acid methyl ester results in decreased activity of protein:
- MIF (PMID 20127836)
